# Fur regulon

Organism: Escherichia coli str. K-12 substr. MG1655
Source: CollecTF

Activated targets (1):
- ftnA (b1905), ferritin iron storage protein: site AATAGCGGTAATGCGTTTT at NC_000913.3:1988584-1988602, Beta-gal reporter assay, DNAse footprinting, EMSA, In-vitro transcription, Western blot (quantitative) expression analysis, PMID 20015147; site GGTAATGCGTTTTATTCCC at NC_000913.3:1988590-1988608, Beta-gal reporter assay, DNAse footprinting, EMSA, In-vitro transcription, Western blot (quantitative) expression analysis, PMID 20015147; site GCGTTTTATTCCCATTCGT at NC_000913.3:1988596-1988614, Beta-gal reporter assay, DNAse footprinting, EMSA, In-vitro transcription, Western blot (quantitative) expression analysis, PMID 20015147; site TATTCCCATTCGTATTTTT at NC_000913.3:1988602-1988620, Beta-gal reporter assay, DNAse footprinting, EMSA, In-vitro transcription, Western blot (quantitative) expression analysis, PMID 20015147; site CATTCGTATTTTTAATAAT at NC_000913.3:1988608-1988626, Beta-gal reporter assay, DNAse footprinting, EMSA, In-vitro transcription, Western blot (quantitative) expression analysis, PMID 20015147

Repressed targets (1):
- cirA (b2155), Fe-catecholate outer membrane transporter CirA: site TGGATTGATAATTGTTATC at NC_000913.2:2244974-2244992, Beta-gal reporter assay, DNAse footprinting, EMSA, PSSM site search, PMID 2644221; site GATAATTGTTATCGTTTGC at NC_000913.2:2244968-2244986, Beta-gal reporter assay, DNAse footprinting, EMSA, PSSM site search, PMID 2644221

Regulator gene: P0A9A9, DNA-binding transcriptional dual regulator Fur
